Regulated entity: TPSAB1
Type: protein
Organism: Homo sapiens
Identifier: Q15661
Protein name: Tryptase alpha/beta-1

Curated causal relations that act on it:
1. Degranulation (phenotype) increases the expression of TPSAB1 (indirect).
  Evidence (PMID 24232182; Homo sapiens): Particularly, damage-activated mast cells almost instantly begin to secrete TNFa, histamine and tryptase and then initiate the de novo synthesis of other cytokines, such as interleukin (IL)6
2. MITF (Microphthalmia-associated transcription factor) increases the expression of TPSAB1 by transcriptional regulation.
  Evidence (PMID 20513998; Homo sapiens, mast cell): The transcription of tryptase gene in human mast cells is regulated by mi transcription factor  Using mutant constructs of tryptase promoter, we observed that two E-box (CANNTG) motifs including between -817 to -715 and -421 to -202 are able to involve in the transactivation of tryptase gene by MITF-A.